Relations of Homo sapiens LETR1 in Comparative Toxicogenomics Database, through Pathway Commons

LETR1 is affected by bisphenol A [PMID 31601247]; fulvestrant [PMID 31601247].